TMEM8B (Homo sapiens): relations recorded in Comparative Toxicogenomics Database
This database curates links between chemicals and genes. Its gene-to-gene pairs are inferred by rule, often only because both genes are linked to the same chemical, so the cited papers may not show a direct effect.

TMEM8B has its expression controlled by NOG [PMID 27188386].
TMEM8B is affected by N(alpha)-methyl-L-tryptophan [PMID 31054353]; acrylamide [PMID 32763439]; aflatoxin B1 [PMID 27153756]; aristolochic acid A [PMID 33212167]; atrazine [PMID 22378314]; benzo[a]pyrene [PMID 26238291, 27901495]; butanal [PMID 26079696]; cisplatin [PMID 27392435]; dorsomorphin [PMID 27188386]; doxorubicin [PMID 29803840]; entinostat [PMID 26272509, 27188386]; methylarsonous acid [PMID 23487506]; methylmercury chloride [PMID 28001369]; niclosamide [PMID 36318118]; paracetamol [PMID 25704631, 26690555, 33387578]; silicon dioxide [PMID 25895662]; temozolomide [PMID 31758290]; trichostatin A [PMID 28542535]; tris(2-butoxyethyl) phosphate [PMID 29024780]; valproic acid [PMID 26272509, 27188386].